Curated chemical-gene interactions, Comparative Toxicogenomics Database
Organism: Cavia porcellus

Effects on cell and tissue processes:
- the compound results in decreased monoamine oxidase activity (PMID 28302559)

Compound: 5-(2-aminopropyl)indole (MeSH C583009)
